ATP6V0D1 (Homo sapiens): relations recorded in Comparative Toxicogenomics Database
Gene-to-gene relations here were derived automatically, often by joining two papers through a shared chemical. They need not mean that one gene acts on the other.

ATP6V0D1 changes the state of MAP1LC3B [PMID 31648047].
ATP6V0D1 has its expression controlled by INS [PMID 28628672]; NOG [PMID 27188386]; NUPR1 [PMID 31319114]; TFEB [PMID 29307831].
ATP6V0D1 is affected by 14-Deoxy-11,12-didehydroandrographolide [PMID 22101062]; 2,3,7,8-tetrachlorodibenzodioxine [PMID 19933214, 20106945, 21632981, 33387578]; 3-isobutyl-1-methyl-7H-xanthine [PMID 28628672]; 4,4'-sulfonyldiphenol [PMID 31945527]; Arsenic [PMID 25304211]; Arsenic Trioxide [PMID 15894607, 29307831]; Bisphenol B [PMID 34186270]; Copper [PMID 24690739]; N-acetyl-L-cysteine [PMID 29307831, 31319114]; Selenium [PMID 19244175]; Vitamin E [PMID 19244175]; Yessotoxin [PMID 30679557]; acetylsalicylic acid [PMID 15928584]; acrolein [PMID 32699268, 32845096]; aflatoxin B1 [PMID 30157460]; all-trans-retinoic acid [PMID 15894607, 33167477]; alpha-pinene [PMID 32699268]; aristolochic acid A [PMID 33212167]; benzo[a]pyrene [PMID 27901495]; benzo[e]pyrene [PMID 30157460]; bisphenol A [PMID 25181051, 29275510, 33221593, 33376534, 37567409]; bisphenol F [PMID 28628672]; cadmium atom [PMID 31319114]; carbamazepine [PMID 25979313]; dexamethasone [PMID 28628672].
ATP6V0D1 is affected by disulfiram [PMID 24690739]; dorsomorphin [PMID 27188386]; doxorubicin [PMID 29803840]; ethyl methanesulfonate [PMID 23649840]; formaldehyde [PMID 23649840]; glycochenodeoxycholic acid [PMID 32439580]; indometacin [PMID 28628672]; ivermectin [PMID 32959892]; methapyrilene [PMID 30157460]; methyl methanesulfonate [PMID 23649840, 26011545]; ozone [PMID 32699268, 32845096]; rotenone [PMID 31648047]; sunitinib [PMID 31533062]; temozolomide [PMID 31758290]; torkinib [PMID 30679557]; trichostatin A [PMID 28542535]; urethane [PMID 28818685]; valproic acid [PMID 15901671, 23179753, 24383497, 25979313, 26272509, 27188386 and 1 more]; volatile organic compound [PMID 32699268].